Lysine metabolism in Cricetulus griseus
Subsystem of iCHOv1_DG44, a genome-scale metabolic model of Cricetulus griseus. It holds 8 reactions and 2 genes.
The model file names no subsystems; reactions are grouped by the subsystem or pathway that their identifiers have in BiGG, VMH, KEGG or MetaCyc, so a group may be only a fragment of its pathway.

1. AAPSAS, EC 1.4.1.18, 1.2.1.31
   H2O + H+ + 2,3,4,5-Tetrahydropyridine-2-carboxylate <=> L 2 Aminoadipate 6 semialdehyde  (cytosol)

2. L-aminoadipate-semialdehyde dehydrogenase (NADH), EC 1.2.1.31
   L 2 Aminoadipate 6 semialdehyde + H2O + NAD+ <=> L 2 Aminoadipate + 2 H+ + NADH  (cytosol)
   Genes: Aldh7a1

3. Saccharopine dehydrogenase (NADP, L-lysine forming), mitochondrial, EC 1.5.1.8
   2-Oxoglutarate + H+ + L-Lysine + NADPH => H2O + NADP+ + L Saccharopine  (mitochondria)
   Genes: Aass

4. N6-(L-1,3-Dicarboxypropyl)-L-lysine:NAD+ oxidoreductase; N6-(L-1,3-Dicarboxypropyl)-L-lysine:NAD+ oxidoreductase (L-glutamate-forming) Lysine degradation EC:1.5.1.9
   H2O + NAD+ + L Saccharopine <=> L 2 Aminoadipate 6 semialdehyde + L-Glutamate + H+ + NADH  (mitochondria)

5. L-2-Aminoadipate:2-oxoglutarate aminotransferase Lysine biosynthesis / Lysine degradation EC:2.6.1.39
   L 2 Aminoadipate + 2-Oxoglutarate <=> 2 Oxoadipate + L-Glutamate  (mitochondria)

6. L-lysine oxidase, peroxisomal, EC 1.4.3.14
   H2O + L-Lysine + O2 => 6-Amino-2-oxohexanoate + Hydrogen peroxide + Ammonium  (peroxisome/glyoxysome)

7. PPD2CSPp
   6-Amino-2-oxohexanoate => Delta1-Piperideine-2-carboxylate + H2O  (peroxisome/glyoxysome)

8. Delta1-piperideine-2-carboxylate reductase, perixosomal, EC 1.5.1.1, 1.5.1.21
   Delta1-Piperideine-2-carboxylate + H+ + NADH => L-pipecolic acid; piperidine-2-carboxylic acid + NAD+  (peroxisome/glyoxysome)

Genes: Aldh7a1, Aass